GFUS (Homo sapiens): relations recorded in HumanCyc
The pairs below are inferred automatically from reactions and complexes. Any citations are for those, not for the pair itself.

GFUS catalyses a step that follows the step catalysed by FPGT.
GFUS controls consumption of GDP-beta-L-fucose(2-).
GFUS controls production of GDP-4-dehydro-6-deoxy-alpha-D-mannose(2-).